4-hydroxyphenylpyruvate biosynthesis

Organism: Arabidopsis thaliana
Source: AraCyc 15.0

Reaction steps:
1. L-tyrosine + 2-oxoglutarate <=> L-glutamate + 4-hydroxyphenylpyruvate (EC 2.6.1.57, 2.6.1.5; TYROSINE-AMINOTRANSFERASE-RXN)
   enzyme: aromatic-amino-acid transaminase, encoded by ACS12 (AT5G51690.1); evidence: experimental, PMID 12968022
   enzyme: AT5G51690.1, encoded by ACS12 (AT5G51690.1); evidence: computational
   enzyme: tyrosine transaminase, encoded by AT5G53970.1; evidence: author statement, PMID 16008101
   enzyme: AT1G70560.1, encoded by TAA1 (AT1G70560.1); evidence: computational
   enzyme: aromatic-amino-acid transaminase, encoded by AT5G36160.1; evidence: computational
   enzyme: L-tyrosine:2-oxoglutarate aminotransferase, encoded by TAA1 (AT1G70560.1); evidence: experimental, PMID 18394996

Genes (4): ACS12, TAT7, TAA1, AT5G36160

Identifier: PWY-5886
Pathway class: Aromatic Compound Biosynthesis
Linked pathways: 4-hydroxyphenylpyruvate -> plastoquinol-9 biosynthesis I -> vitamin E biosynthesis (tocopherols)
Evidence: experimental
References: PMID 16008101

Summary:
The conversion of L-tyrosine to 4-hydroxyphenylpyruvate by an aminotransferase is a common reaction, found in most organisms. In some organisms it is part of degradative pathways (as in L-tyrosine degradation I) while in others it is part of biosynthetic pathways (as in plastoquinol-9 biosynthesis I).

4-hydroxyphenylpyruvate is an central precursor, which is used for the synthesis of primary metabolites such as plastoquinone-9 and vitamin E, both important quinones found in all oxygenic photosynthetic organisms, as well as secondary metabolites, such as rosmarinate.
